Organism: Homo sapiens

Ligands in cell-cell communication lists:
1. NRXN1 (Neurexin-1): listed by Baccin 2019 (via LIANA), CellChatDB (via LIANA), CellChatDB v2, ConnectomeDB2025, LIANA consensus, NeuronChatDB, NicheNet v1, NicheNet v2, OmniPath ligrecextra; NRXN signalling; cell-cell contact; KEGG: hsa04514; Synaptic adhesion molecule; inferred from the human pair; PMID 9325340, 8576240, 14522992, 12796785
2. NRXN2 (Neurexin-2): listed by Baccin 2019 (via LIANA), CellChatDB (via LIANA), CellChatDB v2, LIANA consensus, NeuronChatDB, OmniPath ligrecextra; most lists have ligand and receptor the other way round; NRXN signalling; cell-cell contact; KEGG: hsa04514; Synaptic adhesion molecule
3. NRXN3 (Neurexin-3): listed by Baccin 2019 (via LIANA), CellChatDB (via LIANA), CellChatDB v2, LIANA consensus, NeuronChatDB, OmniPath ligrecextra; most lists have ligand and receptor the other way round; NRXN signalling; cell-cell contact; KEGG: hsa04514; Synaptic adhesion molecule
4. A0A0A0MR89: listed by OmniPath ligrecextra
5. CNTNAP1 (Contactin-associated protein 1): listed by NicheNet v1; predicted
6. NLGN2 (Neuroligin-2): listed by NicheNet v1; predicted
7. PTPRT (Receptor-type tyrosine-protein phosphatase T): listed by NicheNet v1; predicted

Receptor: NLGN1
Protein name: Neuroligin-1